One subsystem of Published model T_Maritima, a genome-scale metabolic model of Thermotoga maritima MSB8: 1 reaction and 2 genes.
The model file names no subsystems; reactions are grouped by the subsystem or pathway that their identifiers have in BiGG, VMH, KEGG or MetaCyc, so a group may be only a fragment of its pathway.

1. 5'-nucleotidase (dTMP), EC 3.1.3.35, 3.1.3.5, 3.1.3.89
   H2O + NMN -> Phosphate + N-Ribosylnicotinamide  (cytoplasm)
   Genes: TM_1662 or TM_1878

Genes: TM_1662, TM_1878

Subsystem: Vitamin B2 metabolism